Text mining of the figure suggests these Homo sapiens genes: IGF2R, CLTA, CLTB, CLTC, TG

Caption: Trafficking and neutralization of GAA. (a) Exogenous rhGAA (red) provided as ERT binds to the CI-MPR which is endocytosed via clathrin-coated pits. GAA is then trafficked to early endosomes which subsequently undergo fusion with lysosomes, delivering the enzyme to the proper intracellular location. (b) ERT initiates an immune response that results in high-titer anti-GAA antibodies that bind and inhibit rhGAA uptake. (c) Cell autonomous correction resulting from gene therapy (AAV-GAA; black) allows for proper production of GAA and trafficking from the trans-Golgi network to lysosomes, representing the more efficient, endogenous pathway, which is protected from antibody-mediated neutralization. (d) GAA trafficking from the trans-Golgi network may escape and exocytose into the circulation (cross-correction), which may be sequestered by anti-GAA antibodies. AAV, adeno-associated virus; CI-MPR, cation-independent mannose-6-phosphate receptor; EE, early endosome; GAA, acid α-glucosidase; L, lysosome; TGN, trans-Golgi network.
Paper: Targeted approaches to induce immune tolerance for Pompe disease therapy. Phillip A Doerfler, et al. Mol Ther Methods Clin Dev. 2016;3:15053. PMC4729315, F2
Pathway figure: Trafficking and neutralization of GAA
